MNXR196847: reaction in the MetaNetX namespace

Reaction: 1-aminocyclopropane-1-carboxylate (MNXM1128) = 2-aminobut-2-enoate (MNXM1368150)
Mass and charge balanced.
Compounds:
- 1-aminocyclopropane-1-carboxylate (MNXM1128; chebi:58360), C4H7NO2, charge 0, SMILES [NH3+]C1(C(=O)[O-])CC1
- 2-aminobut-2-enoate (MNXM1368150; chebi:48306), C4H7NO2, charge 0, SMILES CC=C([NH3+])C(=O)[O-]

The same reaction in each source database:
- Rhea 39971: 1-aminocyclopropane-1-carboxylate = 2-aminobut-2-enoate
